Pathway figure: Cancer cell metabolic reprogramming
Paper: Targeting Metabolism in Cancer Cells and the Tumour Microenvironment for Cancer Therapy. Jiaqi Li, et al. Molecules. 2020 Oct;25(20):4831. PMC7588013, F1

Caption: Overview of cancer cell metabolic reprogramming. Cancer cells require extensive metabolic reprogramming to fuel anabolic growth via increased nucleotide biosynthesis, protein synthesis, and FA synthesis. There is elevated glycolysis even under aerobic conditions (Warburg effect), which allows for the production of intermediates to be channelled into the PPP for nucleotide biosynthesis. However, a majority of tumours still retain oxidative capacity to produce ATP via OXPHOS. Glutaminolysis is also upregulated in many tumours for the production of α-KG to fuel the TCA cycle. Increased glutaminolysis also produces glutathione (GSH) to defend against oxidative stress. Central to these metabolic changes is the PI3K/Akt/mTOR pathway. Downstream effectors that are activated by mTORC signalling include the transcription factors HIF-1 and SREBP.
